Organism: Onion yellows phytoplasma (strain OY-M)

Sub-pathway: L-seryl-tRNA(Sec) from L-serine and tRNA(Sec)
Step 1 of 1: Serine--tRNA ligase, gene serS (PAM_083), UniProt Q6YRD2, EC 6.1.1.11
  tRNA(Ser) + L-serine + ATP = L-seryl-tRNA(Ser) + AMP + diphosphate + H(+) [RHEA:12292]
  tRNA(Sec) + L-serine + ATP = L-seryl-tRNA(Sec) + AMP + diphosphate + H(+) [RHEA:42580]
  Location: Cytoplasm
  Evidence for the pathway: by sequence model

Pathway: selenocysteinyl-tRNA(Sec) biosynthesis (aminoacyl-trna biosynthesis) in Onion yellows phytoplasma (strain OY-M).
